Reaction: leukotriene D4 (MNXM162546) [side 1] = leukotriene D4 (MNXM162546) [side 2]
Mass and charge balanced. Transport between compartments.
Compounds:
- leukotriene D4 (MNXM162546; chebi:63166), C25H39N2O6S, charge -1, SMILES CCCCC/C=C\C/C=C\C=C\C=C\[C@@H](SC[C@H]([NH3+])C(=O)NCC(=O)[O-])[C@@H](O)CCCC(=O)[O-]

The same reaction in each source database:
- BiGG: Leukotriene D4 ER [model boundary] = Leukotriene D4 ER [extracellular]
- BiGG: Leukotriene D4 ER [cytosol] = Leukotriene D4 ER [extracellular]
- BiGG: Leukotriene D4 ER [endoplasmic reticulum] = Leukotriene D4 ER [cytosol]
- VMH: Leukotriene D4 [extracellular] => Leukotriene D4 [cytosol]
- VMH: Leukotriene D4 [cytosol] => Leukotriene D4 [endoplasmic reticulum]

Names: Leukotriene D4 exchange; Leukotriene D4 transport; Leukotriene intracellular transport

Source identifiers: BiGG EX_leuktrD4_e, BiGG LEUKTRD4t, BiGG LEUKTRD4tr, VMH LEUKTRD4t, VMH LEUKTRD4tr
MetaNetX MNXR101047
